# Clopipazan mesylate (USAN)
KEGG drug D02650

Properties:
* Formula: C19H18ClNO. CH4SO3
* Exact mass: 407.0958
* Mol weight: 407.91

Efficacy:
* Antipsychotic

Cross-references:
* CAS: 60086-22-8
* PubChem: 17396820
* LigandBox: D02650
